iECW_1372: Threonine and Lysine Metabolism
Organism: Escherichia coli W
19 reactions and 19 genes.

1. Aspartate kinase (ASPK), EC 2.7.2.4
   L-Aspartate + ATP ⇌ 4-Phospho-L-aspartate + ADP  (cytosol)
   Genes: thrA or metL or lysC
   Rhea 23779, 23777; KEGG R00480; MetaNetX MNXR96085

2. Aspartate-semialdehyde dehydrogenase (ASAD), EC 1.2.1.11
   L-Aspartate 4-semialdehyde + NADP+ + Phosphate ⇌ 4-Phospho-L-aspartate + H+ + NADPH  (cytosol)
   Genes: asd
   Rhea 24285, 24284; KEGG R02291; MetaNetX MNXR96039

3. L-allo-threonine dehydrogenase (ATHRDHr), EC 1.1.1.381
   L-Allo-threonine + NADP+ ⇌ L-2-Amino-3-oxobutanoate + H+ + NADPH  (cytosol)
   Genes: ydfG
   Rhea 30057, 30058; KEGG R10851; MetaNetX MNXR96121

4. L-2-amino-3-oxobutanoate decarboxylation (spontaneous) (AOBUTDs), EC 1.1.1.381
   L-2-Amino-3-oxobutanoate + H+ → Aminoacetone + CO2  (cytosol)
   Genes: none (spontaneous)
   Rhea 25654, 25655; KEGG R03758; MetaNetX MNXR95851

5. Aminopropanol dehydrogenase reversible (APPLDHr), EC 2.3.1.37, 1.1.1.75
   Aminoacetone + H+ + NADH ⇌ 1-Aminopropan-2-ol + NAD+  (cytosol)
   Genes: gldA
   Rhea 16520, 16519; KEGG R03759; MetaNetX MNXR95894

6. Homoserine dehydrogenase (NADPH) (HSDy), EC 1.1.1.3
   L-Homoserine + NADP+ ⇌ L-Aspartate 4-semialdehyde + H+ + NADPH  (cytosol)
   Genes: metL or thrA
   Rhea 15761, 15764; KEGG R01775; MetaNetX MNXR100734

7. Dihydrodipicolinate synthase (DHDPS)
   L-Aspartate 4-semialdehyde + Pyruvate → 2,3-Dihydrodipicolinate + 2 H2O + H+  (cytosol)
   Genes: dapA
   Rhea 14846, 14848; MetaNetX MNXR125801

8. Dihydrodipicolinate reductase (NADPH) (DHDPRy), EC 1.3.1.26
   2,3-Dihydrodipicolinate + H+ + NADPH → NADP+ + 2,3,4,5-Tetrahydrodipicolinate  (cytosol)
   Genes: dapB
   MetaNetX MNXR134418

9. Tetrahydrodipicolinate succinylase (THDPS), EC 2.3.1.117
   H2O + Succinyl-CoA + 2,3,4,5-Tetrahydrodipicolinate → CoA + N-Succinyl-2-L-amino-6-oxoheptanedioate  (cytosol)
   Genes: dapD
   Rhea 17325, 17327; KEGG R04365; MetaNetX MNXR104806

10. Succinyldiaminopimelate transaminase (SDPTA), EC 2.6.1.17
   2-Oxoglutarate + N-Succinyl-LL-2,6-diaminoheptanedioate ⇌ L-Glutamate + N-Succinyl-2-L-amino-6-oxoheptanedioate  (cytosol)
   Genes: argD
   Rhea 11960, 11961; KEGG R04475; MetaNetX MNXR104301

11. Homoserine kinase (HSK), EC 2.7.1.39
   ATP + L-Homoserine → ADP + H+ + O-Phospho-L-homoserine  (cytosol)
   Genes: thrB
   Rhea 13985, 13987; KEGG R01771; MetaNetX MNXR100737

12. Threonine synthase (THRS), EC 4.2.3.1
   H2O + O-Phospho-L-homoserine → Phosphate + L-Threonine  (cytosol)
   Genes: thrC
   Rhea 10842, 10841; KEGG R01466; MetaNetX MNXR104846

13. Threonine aldolase (THRA), EC 4.1.2.5, 4.1.2.48
   L-Threonine → Acetaldehyde + Glycine  (cytosol)
   Genes: glyA or ltaE
   Rhea 19625, 19626; KEGG R00751; MetaNetX MNXR104833

14. Succinyl-diaminopimelate desuccinylase (SDPDS), EC 3.5.1.18
   H2O + N-Succinyl-LL-2,6-diaminoheptanedioate → LL-2,6-Diaminoheptanedioate + Succinate  (cytosol)
   Genes: dapE
   Rhea 22611, 22608; KEGG R02734; MetaNetX MNXR104300

15. Diaminopimelate epimerase (DAPE), EC 5.1.1.7
   LL-2,6-Diaminoheptanedioate ⇌ Meso-2,6-Diaminoheptanedioate  (cytosol)
   Genes: dapF
   Rhea 15396, 15395; KEGG R02735; MetaNetX MNXR97143

16. Diaminopimelate decarboxylase (DAPDC), EC 4.1.1.20
   Meso-2,6-Diaminoheptanedioate + H+ → CO2 + L-Lysine  (cytosol)
   Genes: lysA
   Rhea 15101, 15104; KEGG R00451; MetaNetX MNXR97141

17. Lysine decarboxylase (LYSDC), EC 4.1.1.18
   H+ + L-Lysine → 1,5-Diaminopentane + CO2  (cytosol)
   Genes: ldcC
   Rhea 22353, 22354; KEGG R00462; MetaNetX MNXR101256

18. L-allo-Threonine Aldolase (THRA2)
   L-Allo-threonine → Acetaldehyde + Glycine  (cytosol)
   Genes: glyA or ltaE

19. Phospho-L-threonine phosphatase (periplasmic) (PTHRpp), EC 3.1.3
   H2O + L-Threonine O-3-phosphate → Phosphate + L-Threonine  (periplasm)
   Genes: aphA
   Rhea 30582, 30580; MetaNetX MNXR103332

Genes: thrA, metL, lysC, ydfG, gldA, lysA, dapF, dapB, dapA, asd, thrB, ldcC, dapE, argD, dapD, glyA, ltaE, thrC, aphA